gentian root extract
Homo sapiens, Comparative Toxicogenomics Database, MeSH C000713218

Interactions in context:
- gentian root extract inhibits the reaction [Hydrogen Peroxide results in decreased expression of CAT protein] (PMID 37894611)
- gentian root extract inhibits the reaction [Hydrogen Peroxide results in increased expression of GOT1 protein] (PMID 37894611)
- gentian root extract inhibits the reaction [Hydrogen Peroxide results in increased expression of GPT protein] (PMID 37894611)
- gentian root extract inhibits the reaction [Hydrogen Peroxide results in increased expression of IL1A protein] (PMID 37894611)
- gentian root extract inhibits the reaction [Hydrogen Peroxide results in increased expression of IL6 protein] (PMID 37894611)
- gentian root extract inhibits the reaction [Hydrogen Peroxide results in decreased expression of SOD1 protein] (PMID 37894611)

Effects on cell and tissue processes:
- gentian root extract inhibits the reaction [Hydrogen Peroxide results in increased negative regulation of cell growth], in Hep G2 Cells (PMID 37894611)
